1-hydroxy-2-methyl-2-(E)-butenyl 4-diphosphate synthase (4-hydroxy-3-methylbut-2-en-1-yl diphosphate synthase, ispG, UniProt P62620)

Organism: Escherichia coli K-12
Cofactors: 4Fe-4S, Manganese
EC: 1.17.7.1

Reactions catalysed:
a reduced flavodoxin +  2-C-Methyl-D-erythritol-2,4-cyclodiphosphate => Water + Hydrogen Ion + an oxidized flavodoxin + 1-hydroxy-2-methyl-2-(E)-butenyl 4-diphosphate

Function:
Involved in catalytic activity. Converts 2C-methyl-D-erythritol 2,4-cyclodiphosphate (ME-2,4cPP) into 1-hydroxy-2-methyl-2-(E)-butenyl 4-diphosphate.